MNXR123760: reaction in the MetaNetX namespace

Reaction: lipoxin A4 = (7E,9E,11Z,13E,15S)-(5S,6S)-5,6-epoxyicosa-15-hydroxy-7,9,11,13-tetraenoate + H2O
Mass and charge balanced.
Compounds:
- lipoxin A4 (MNXM12129; chebi:67026), C20H31O5, charge -1, SMILES CCCCC[C@H](O)/C=C/C=C\C=C\C=C\[C@@H](O)[C@@H](O)CCCC(=O)[O-]
- (7E,9E,11Z,13E,15S)-(5S,6S)-5,6-epoxyicosa-15-hydroxy-7,9,11,13-tetraenoate (MNXM819443; metacycM:CPD-22260), C20H29O4, charge -1, SMILES CCCCC[C@H](O)/C=C/C=C\C=C\C=C\[C@@H]1O[C@@H]1CCCC(=O)[O-]
- H2O (WATER; mnx:WATER), H2O, charge 0, SMILES [H]O[H]

The same reaction in each source database:
- MetaCyc RXN66-491: (7E,9E,11Z,13E,15S)-(5S,6S)-5,6-epoxyicosa-15-hydroxy-7,9,11,13-tetraenoate + H2O => lipoxin A4
